A KEGG ortholog group

Functional classification
KEGG Orthology (KO) > Not Included in Pathway or Brite > Unclassified: metabolism > Enzymes with EC numbers
Enzymes > 7. Translocases > 7.2  Catalysing the translocation of inorganic cations > 7.2.1  Linked to oxidoreductase reactions > 7.2.1.1  NADH:ubiquinone reductase (Na+-transporting)

Name of this ortholog: Na+-transporting NADH:ubiquinone oxidoreductase subunit C
KEGG ortholog K00348
Symbol: nqrC
EC: 7.2.1.1

Genes in model organisms
Pseudomonas aeruginosa PAO1: nqrC

Cross-references
COG: COG2869
GO: 0008137
TC: 3.D.5.1

References
Nakayama Y et al. Identification of six subunits constituting Na+-translocating NADH-quinone reductase from the marine Vibrio alginolyticus. FEBS Lett 422:240-2 (1998) PMID:9490015
